Pathway figure: Exosomal cargos-mediated metabolic reprogramming in tumor microenvironment
Paper: Exosomal cargos-mediated metabolic reprogramming in tumor microenvironment. Shiming Tan, et al. J Exp Clin Cancer Res. 2023;42:59. PMC9999652, F3
Automatic matches of the figure's words to Homo sapiens gene names (unchecked): ITGB4, MXI1, MYC, BNIP3L, GAA, SHMT2, IDH2, SLC1A5, ACLY

Caption: The mechanism of tumor-serected exosomal cargos regulate metabolic reprogramming of CAFs. TEXs can be delivered to NFs and stellate cells. Breast cancer cells-secreted exosomal miR-105 can target MXI1 to activate the MYC pathway and enhance the glycolysis, glutamine breakdown, lactate secretion and NH4 + clearance of CAFs. HCC cells-secreted exosomal HSPC111 can promote ACLY expression to alter lipid metabolism of CAFs. TNBC cells-secreted exosomal ITGB4 can induce BNIP3L-dependent lactate production in CAFs. CRC-derived exosomes can promote GAA of CAFs and up-regulate SHMT2, IDH2, GLUT-1, MCT4 and SLC1A5/3A5 expression
